IGFBP5: pathway-derived functional interactions
Reactome functional interaction network. Organism: Homo sapiens.

IGFBP5 acts on and is acted on by [activation, catalysis, same complex, shared input] FAM20C.
IGFBP5 is acted on by [activation] FAM20A.
IGFBP5 is acted on by [catalysis] PAPPA, PAPPA2.
IGFBP5 is acted on by [expression control] AR, FOS.
IGFBP5 is functionally linked, without direction, to [same complex, shared input] IGF1, IGF2, IGFALS.